Relations of Homo sapiens ACVR2A in HumanCyc, through Pathway Commons
The pairs below are inferred automatically from reactions and complexes. Any citations are for those, not for the pair itself.

ACVR2A catalyses a step that follows the step catalysed by OGA [PMID 11788610].